CellML model: A multiscale model to investigate circadian rhythmicity of pacemaker neurons in the suprachiasmatic nucleus

Publication: PMID 20300645, PMID 10400966

This model runs in both OpenCell and COR to replicate the published results (figure 2). This CellML model translation is based on the curated SBML model in the BioModels database (BIOMD0000000246.xml) which in turn was based on the original author's Matlab code. Note that in order to replicate figure 2 the model has to be run for at least 200 hours to allow the oscillations to stabilise (and for 500 hours to clearly see the stablisation).
ABSTRACT: The suprachiasmatic nucleus (SCN) of the hypothalamus is a multicellular system that drives daily rhythms in mammalian behavior and physiology. Although the gene regulatory network that produces daily oscillations within individual neurons is well characterized, less is known about the electrophysiology of the SCN cells and how firing rate correlates with circadian gene expression. We developed a firing rate code model to incorporate known electrophysiological properties of SCN pacemaker cells, including circadian dependent changes in membrane voltage and ion conductances. Calcium dynamics were included in the model as the putative link between electrical firing and gene expression. Individual ion currents exhibited oscillatory patterns matching experimental data both in current levels and phase relationships. VIP and GABA neurotransmitters, which encode synaptic signals across the SCN, were found to play critical roles in daily oscillations of membrane excitability and gene expression. Blocking various mechanisms of intracellular calcium accumulation by simulated pharmacological agents (nimodipine, IP3- and ryanodine-blockers) reproduced experimentally observed trends in firing rate dynamics and core-clock gene transcription. The intracellular calcium concentration was shown to regulate diverse circadian processes such as firing frequency, gene expression and system periodicity. The model predicted a direct relationship between firing frequency and gene expression amplitudes, demonstrated the importance of intracellular pathways for single cell behavior and provided a novel multiscale framework which captured characteristics of the SCN at both the electrophysiological and gene regulatory levels.
The original paper reference is cited below:
A multiscale model to investigate circadian rhythmicity of pacemaker neurons in the suprachiasmatic nucleus, Vasalou C, Henson MA, 2010, PLoS Computational Biology, 6, e1000706. PubMed ID: 20300645

Component membrane
  values: V_theta = 20 milliV, Cm = 5 nanoF, R = 8.314 joule per mole kelvin, T = 37 kelvin, T_abs = 273.15 kelvin, T_room = 22 kelvin, F = 96485 coulomb per mole, P_Ca = 0.05 per milliM, P_Na = 0.036 per milliM, P_Cl = 0.3 per milliM, v_PK = 1.9 per milliM, npk = -2, K_PK = 1 per nanoM2, V_R = 0.41 gigaohm, K_R = 34 milliV, Ca_ex = 5 microM, Na_ex = 145 milliM, K_ex = 1 milliM, Cl_ex = 114.5 milliM, E_Na_0 = 45 milliV, g_Na = 36 nanoS, g_K0 = 9.7 nanoS, v_gk = 10 nanoS, K_gk = 10 nanoM, v_KCa = 3 nanoS, K_KCa = 0.16 per nanoM, nkca = -1, E_L_0 = -29 milliV, E_K_0 = -97 milliV, E_ex = 0 milliV, v_ex1 = 105 nanoS, v_ex2 = 4.4 nanoS, K_ex1 = 5.7405e+08 picoA 2 5, K_ex2 = 1 per microM, nex1 = 2.5, nex2 = -1, g_inhib = 12.3 nanoS, GABA0 = 0.2 nanoM, v_GABA = 19 nanoM, K_GABA = 3 nanoM, Cl0 = 1 milliM, v_Cl1 = 15.5 milliM, v_Cl2 = 19 milliM, K_Cl1 = 4 nanoM, K_Cl2 = 1 per nanoM 0 2, nCl = -0.2, k_q = 8.75e-05 per kelvin, k_MK = 2.9 nanoM, V_MK = 5 nanoM, V_b = 2 nanoM, k_b = 2, K_D = 0.08 nanoM, v_sP0 = 1 flux, C_T = 1.6 flux, nca = 2.2, v_Ca = 12.3 nanoS, K_Ca = 22 nanoM 2 2, K_C = 0.15 nanoM
  I_star = g_Na * E_Na + g_Ca * E_Ca + g_K * E_K + g_L * E_L + g_KCa * E_K - (g_inhib * E_inhib + g_ex * E_ex)
  R_star = 1 / (g_Na + g_K + g_L + g_Ca + g_KCa - (g_inhib + g_ex))
  fr = (-1) / (tau_m * ln((theta - R_star * I_star) / (V_reset - R_star * I_star)))
  tau_m = Cm * R_star
  V_rest = R * (T + T_abs) / F * ln(psi) * 1000
  theta = V_rest + V_theta
  V_reset = V_rest + 4
  psi = (sqrt(beta_a^2 - 4 * alpha * c) - beta_a) / (2 * alpha)
  alpha = 4 * P_Ca * Ca_in * 0.001 + P_K * K_in + P_Na * Na_in + P_Cl * Cl_ex
  beta_a = P_K * K_in + P_Na * Na_in + P_Cl * Cl_ex - (P_K * K_ex + P_Na * Na_ex + P_Cl * Cl_in)
  c = -(P_K * K_ex + 4 * P_Ca * Ca_ex * 0.001 + P_Na * Na_ex + P_Cl * Cl_in)
  P_K = v_PK * BC^npk / (K_PK + BC^npk)
  Res = V_R * V_rest / (K_R + V_rest)
  K_in = K_ex / theta_K
  Na_in = Na_ex / theta_Na
  theta_K = exp(E_K / (k_q * (T + T_abs) * 1000))
  theta_Na = exp(E_Na / (k_q * (T + T_abs) * 1000))
  E_K = E_K_0 * (T + T_abs) / (T_room + T_abs)
  E_Na = E_Na_0 * (T + T_abs) / (T_room + T_abs)
  E_L = E_L_0 * (T + T_abs) / (T_room + T_abs)
  E_Ca = k_q * (T + T_abs) / 2 * ln(Ca_ex / Ca_in) * 1000
  E_inhib = (-k_q) * (T + T_abs) * ln(Cl_ex / Cl_in) * 1000
  i_Na = g_Na * (V_rest - E_Na)
  i_Na_abs = sqrt(i_Na^2)
  g_K = g_K0 + v_gk * MP / (K_gk + MP)
  g_Ca = v_Ca * MP^nca / (K_Ca + MP^nca)
  g_KCa = v_KCa * CC^nkca / (K_KCa + CC^nkca)
  g_L = 1 / Res
  g_ex = v_ex1 * i_Na_abs^nex1 / (K_ex1 + i_Na_abs^nex1) + v_ex2 * Ca_in^nex2 / (K_ex2 + Ca_in^nex2)
  GABA = GABA0 + v_GABA * VIP / (K_GABA + VIP)
  beta = VIP / (VIP + K_D)
  v_sPC = v_sP0 + C_T * CB / (K_C + CB)
  Cl_in = Cl0 + v_Cl1 * MP / (K_Cl1 + MP) + v_Cl2 * GABA^nCl / (K_Cl2 + GABA^nCl)
  V_K = V_MK * Ca_in / (k_MK + Ca_in) + V_b * beta / (k_b + beta)
Component Ca_in
  values: Ca_in = 0.1 microM, beta_IP3 = 0.5, Ca_store = 0.1 nanoM, v_kk = 3.3 per microM per hour, v_v0 = 0.09 microM per hour, kf = 0.001 per hour, nkk = 0.1, nv0 = 4.5, m = 6, n = 2.2, p = 4.2, v = 2, K_kk = 0.02 nanoM 0 1, K_v0 = 4.5 nanoM 4 5, K_2 = 5 microM, K_R = 3 microM, K_A = 0.67 microM, v_M1 = 0.0003 microM per hour, v_M2 = 149.5 microM per hour, v_M3 = 400 microM per hour
  d(Ca_in)/dtime = v0 + v1 + v3 + kf * Ca_store - (v2 + k * Ca_in^v)
  d(Ca_store)/dtime = v2 - (v3 + kf * Ca_store)
  k = v_kk * CC^nkk / (K_kk + CC^nkk)
  v0 = v_v0 * BC^nv0 / (K_v0 + BC^nv0)
  v1 = v_M1 * beta_IP3
  v2 = v_M2 * Ca_in^n / (K_2^n + Ca_in^n)
  v3 = v_M3 * Ca_store^m / (K_R^m + Ca_store^m) * Ca_in^p / (K_A^p + Ca_in^p)
Component VIP
  values: VIP = 0 nanoM, v_VIP = 0.5 flux, K_VIP = 15 hertz 1 9, kd_VIP = 0.5 nanoM 0 8 per hour, nd_VIP = 0.2, n_VIP = 1.9
  d(VIP)/dtime = v_VIP * fr^n_VIP / (K_VIP + fr^n_VIP) - kd_VIP * VIP^nd_VIP
Component MP
  values: MP = 2.8 nanoM, vmP = 1.1 flux, kdmp = 0.01 first order rate constant, KAP = 0.6 nanoM, KmP = 0.31 nanoM
  d(MP)/dtime = v_sPC * BN^n / (KAP^n + BN^n) - (vmP * MP / (KmP + MP) + kdmp * MP)
Component MC
  values: MC = 2 nanoM, vsC = 1.1 flux, vmC = 1 flux, kdmc = 0.01 first order rate constant, KAC = 0.6 nanoM, KmC = 0.4 nanoM
  d(MC)/dtime = vsC * BN^n / (KAC^n + BN^n) - (vmC * MC / (KmC + MC) + kdmc * MC)
Component MB
  values: MB = 7.94 nanoM, vsB = 1 flux, vmB = 0.8 flux, kdmb = 0.01 first order rate constant, KIB = 2.2 nanoM, KmB = 0.4 nanoM
  d(MB)/dtime = vsB * KIB^m / (KIB^m + BN^m) - (vmB * MB / (KmB + MB) + kdmb * MB)
Component PC
  values: PC = 0.4 nanoM
  d(PC)/dtime = ksP * MP + V2P * PCP / (Kdp + PCP) + k4 * PCC - (V1P * PC / (Kp + PC) + k3 * PC * CC + kdn * PC)
Component CC
  values: CC = 12 nanoM
  d(CC)/dtime = ksC * MC + V2C * CCP / (Kdp + CCP) + k4 * PCC - (V1C * CC / (Kp + CC) + k3 * PC * CC + kdnc * CC)
Component PCP
  values: PCP = 0.13 nanoM
  d(PCP)/dtime = V1P * PC / (Kp + PC) - (V2P * PCP / (Kdp + PCP) + vdPC * PCP / (Kd + PCP) + kdn * PCP)
Component CCP
  values: CCP = 9 nanoM
  d(CCP)/dtime = V1C * CC / (Kp + CC) - (V2C * CCP / (Kdp + CCP) + vdCC * CCP / (Kd + CCP) + kdn * CCP)
Component PCC
  values: PCC = 1.26 nanoM
  d(PCC)/dtime = V2PC * PCCP / (Kdp + PCCP) + k3 * PC * CC + k2 * PCN - (V1PC * PCC / (Kp + PCC) + k4 * PCC + k1 * PCC + kdn * PCC)
Component PCN
  values: PCN = 0.16 nanoM
  d(PCN)/dtime = V4PC * PCNP / (Kdp + PCNP) + k1 * PCC + k8 * IN - (V3PC * PCN / (Kp + PCN) + k2 * PCN + k7 * BN * PCN + kdn * PCN)
Component PCCP
  values: PCCP = 0.2 nanoM
  d(PCCP)/dtime = V1PC * PCC / (Kp + PCC) - (V2PC * PCCP / (Kdp + PCCP) + vdPCC * PCCP / (Kd + PCCP) + kdn * PCCP)
Component PCNP
  values: PCNP = 0.091 nanoM
  d(PCNP)/dtime = V3PC * PCN / (Kp + PCN) - (V4PC * PCNP / (Kdp + PCNP) + vdPCN * PCNP / (Kd + PCNP) + kdn * PCNP)
Component BC
  values: BC = 2.41 nanoM
  d(BC)/dtime = V2B * BCP / (Kdp + BCP) + k6 * BN + ksB * MB - (V1B * BC / (Kp + BC) + k5 * BC + kdn * BC)
Component BCP
  values: BCP = 0.48 nanoM
  d(BCP)/dtime = V1B * BC / (Kp + BC) - (V2B * BCP / (Kdp + BCP) + vdBC * BCP / (Kd + BCP) + kdn * BCP)
Component BN
  values: BN = 1.94 nanoM
  d(BN)/dtime = V4B * BNP / (Kdp + BNP) + k5 * BC + k8 * IN - (V3B * BN / (Kp + BN) + k6 * BN + k7 * BN * PCN + kdn * BN)
Component BNP
  values: BNP = 0.32 nanoM
  d(BNP)/dtime = V3B * BN / (Kp + BN) - (V4B * BNP / (Kdp + BNP) + vdBN * BNP / (Kd + BNP) + kdn * BNP)
Component IN
  values: IN = 0.05 nanoM
  d(IN)/dtime = k7 * BN * PCN - (k8 * IN + vdIN * IN / (Kd + IN) + kdn * IN)
Component CB
  values: CB = 0.12 nanoM, K1CB = 0.01 nanoM, K2CB = 0.01 nanoM, WT = 1 hour, vP = 1 nanoM
  d(CB)/dtime = (V_K * (1 - CB) / (K1CB + 1 - CB) - vP * CB / (K2CB + CB)) / WT
Component model_parameters
  values: k1 = 0.45 first order rate constant, k2 = 0.2 first order rate constant, k3 = 0.4 second order rate constant, k4 = 0.2 first order rate constant, k5 = 0.4 first order rate constant, k6 = 0.2 first order rate constant, k7 = 0.5 second order rate constant, k8 = 0.1 first order rate constant, kdnc = 0.12 first order rate constant, kdn = 0.01 first order rate constant, ksB = 0.12 first order rate constant, ksC = 1.6 first order rate constant, ksP = 0.6 first order rate constant, m = 2, n = 4, Kd = 0.3 nanoM, Kdp = 0.1 nanoM, Kp = 0.1 nanoM, V1C = 0.6 flux, V1P = 0.4 flux, V1B = 0.5 flux, V2B = 0.1 flux, V3B = 0.5 flux, V4B = 0.2 flux, V1PC = 0.4 flux, V2C = 0.1 flux, V2P = 0.3 flux, V2PC = 0.1 flux, V3PC = 0.4 flux, V4PC = 0.1 flux, vdBC = 0.5 flux, vdBN = 0.6 flux, vdCC = 0.7 flux, vdIN = 0.8 flux, vdPC = 0.7 flux, vdPCC = 0.7 flux, vdPCN = 0.7 flux